Pathway figure: Metabolomic, proteomic and lactylated proteomic analyses indicate lactate plays important roles in maintaining energy and C:N homeostasis in Phaeodactylum tricornutum
Paper: Metabolomic, proteomic and lactylated proteomic analyses indicate lactate plays important roles in maintaining energy and C:N homeostasis in Phaeodactylum tricornutum. Aiyou Huang, et al. Biotechnol Biofuels Bioprod. 2022;15:61. PMC9153171, F2
Candidate Homo sapiens genes, from OCR of the figure and alias matching: MAL, CS, CIT

Caption: Different expressed proteins involved in photosynthesis, carbon concentration mechanism (CCM), glycolysis, Calvin cycle, TCA cycle, pentose phosphate pathway, and oxidation phosphorylation. The number in the circle indicates the no. of proteins listed in Table where the full information for the proteins can be obtained. Square, LN/NC; circle, HC/NC. Red, upregulation of protein content. Green, downregulation of protein contents. Blue, the regulation mood of protein content. Grey, proteins do not detect in the experiment group (LN or HC)
